SynGO synapse annotation of Phb2
GO-CAM causal activity model. Organism: Rattus norvegicus.
Rationale: Prohibitin-2 (as well as Prohibition) copurifies with protein fractions highly enriched in docked synaptic vesicles. It is 5 - 9 fold enriched in docked SV vs. free SV.. Experimental description: To isolate docking complexes from rat brain, we first prepared synaptosomes and subjected them to limited proteolysis to dissociate pre- and postsynaptic membranes (Figure 1A). p. 286
Gene products: Phb2

Annotated activities:
1. activity of Phb2 [PMID 23622064]
   occurs in: presynaptic active zone (part of glutamatergic synapse (part of brain)) [PMID 23622064]

2. activity of Phb2 [PMID 23622064]
   occurs in: presynaptic active zone (part of GABA-ergic synapse (part of brain)) [PMID 23622064]